Pathway: AMP biosynthesis via salvage pathway
Organism: Methylorubrum extorquens (strain PA1) (Methylobacterium extorquens)

Class: Purine metabolism

Sub-pathway: AMP from ADP
Step 1 of 1: Adenylate kinase, gene adk (Mext_2180), UniProt A9W4R9, EC 2.7.4.3
  AMP + ATP = 2 ADP [RHEA:12973]
  Location: Cytoplasm
  Evidence for the pathway: by sequence model

Sub-pathway: AMP from adenine
Step 1 of 1: Adenine phosphoribosyltransferase, gene apt (Mext_0600), UniProt A9W0A8, EC 2.4.2.7
  AMP + diphosphate = 5-phospho-alpha-D-ribose 1-diphosphate + adenine [RHEA:16609]
  Location: Cytoplasm
  Evidence for the pathway: by sequence model
